Drug group: Nicergoline
KEGG drug group DG00283

Class
Cardiovascular agent
DG01466  Adrenergic receptor antagonist
DG01465  alpha-Adrenergic receptor antagonist
DG01457  alpha1-Adrenergic receptor antagonist
Neuropsychiatric agent
DG01964  Ergot alkaloid
DG01963  Vasodilator, ergot alkaloid

Members
D01290  Nicergoline (JP18/USAN/INN)  <JP>
D08271  Nicergoline tartrate

Comment
ATC code: C04AE02
